Organism: Homo sapiens

Receptors in cell-cell communication lists:
1. CD40 (Tumor necrosis factor receptor superfamily member 5): listed by Cellinker (via LIANA)

Ligand: IL11RA
Protein name: Interleukin-11 receptor subunit alpha